A drug group

## Class
- Antibacterial
- DG01550  Quinolone
- DG01549  Fluoroquinolone

This drug group is Rufloxacin.
KEGG drug group DG00622

## Members
- D02474  Rufloxacin (INN)
- D08496  Rufloxacin hydrochloride

## Comment
- ATC code: J01MA10
